HXT13 (SGD:S000000795)
Organism: Saccharomyces cerevisiae S288C
Type: Gene Ontology causal activity model

Annotated activities:
- HXT13 has D-glucose transmembrane transporter activity [mutant phenotype: PMID 10618490]
- HXT13 has fructose transmembrane transporter activity [mutant phenotype: PMID 10618490]
- HXT13 has mannose transmembrane transporter activity [mutant phenotype: PMID 10618490]
- HXT13 acts in hexose transmembrane transport [mutant phenotype: PMID 10618490]
- HXT13 acts in sorbitol transmembrane transport [genetic interaction: PMID 26996892]
- HXT13 acts in mannitol transmembrane transport [genetic interaction: PMID 26996892]
Other statements:
- HXT13 (located in endoplasmic reticulum) [high throughput direct assay: PMID 26928762]